# BioR regulon

Organism: Brucella melitensis 16M
Source: RegPrecise 3
Regulator type: Transcription factor
Regulation mode: repressor
Size: 7 genes in 3 operons
Method: comparative genomics reconstruction; positions are relative to the first gene's start codon

Regulated operons:
Operon bioY
  Site: TTATCTATAA at -22 (score 4.8)
  bioY (BMEI0319): Substrate-specific component BioY of biotin ECF transporter
Operon bioR
  Site: TTATCTATAA at -14 (score 4.8)
  bioR (BMEI0320): Biotin metabolism regulatory protein BioR, GntR family
Operon bioB-bioF-bioD-bioA-bioZ
  Sites: TTATCTATTA at -92 (score 4.2); TTATCTACAA at -22 (score 4.3)
  bioB (BMEII0775): Biotin synthase (EC 2.8.1.6)
  bioF (BMEII0776): 8-amino-7-oxononanoate synthase (EC 2.3.1.47)
  bioD (BMEII0777): Dethiobiotin synthetase (EC 6.3.3.3)
  bioA (BMEII0778): Adenosylmethionine-8-amino-7-oxononanoate aminotransferase (EC 2.6.1.62)
  bioZ (BMEII0779): Biotin synthesis protein bioZ

Biological process: Biotin biosynthesis
Regulator family: GntR/Others
Regulator locus tag: BMEI0320
Regulog: BioR - Rhizobiales
